Reaction: Tiotropium <-> Tiotropium (SABIO-RK)

Homo sapiens: enzyme, SLC22A1 (O15245). Source: Amino acids in transmembrane helix 1 confer major functional differences between human and mouse orthologs of the polyspecific membrane transporter OCT1 (PMID 35469921).
  Tiotropium => Tiotropium
Mus musculus: enzyme, Slc22a1 (O08966). Source: Amino acids in transmembrane helix 1 confer major functional differences between human and mouse orthologs of the polyspecific membrane transporter OCT1 (PMID 35469921).
  Tiotropium => Tiotropium